Immune cell activation leads to IFNγ signaling
Key event relationship 2196, AOP-Wiki
Upstream event: Immune cell activation
Downstream event: IFNγ signaling

Part of:
- Immune mediated hepatitis (AOP 362)